11beta-hydroxyandrost-4-ene-3,17-dione + NADP(+) = androst-4-ene-3,11,17-trione + NADPH + H(+)
Rhea reaction RHEA:86411

Left side:
- 11beta-hydroxyandrost-4-ene-3,17-dione [11β-hydroxyandrost-4-ene-3,17-dione]: CHEBI:27967; formula C19H26O3, charge 0; SMILES C[C@]12CCC(=O)C=C1CC[C@@H]1[C@@H]2[C@@H](O)C[C@]2(C)C(=O)CC[C@@H]12
- NADP(+) [NADP(3−)]: CHEBI:58349; formula C21H25N7O17P3, charge -3; SMILES NC(=O)c1ccc[n+]([C@@H]2O[C@H](COP(=O)([O-])OP(=O)([O-])OC[C@H]3O[C@@H](n4cnc5c(N)ncnc54)[C@H](OP(=O)([O-])[O-])[C@@H]3O)[C@@H](O)[C@H]2O)c1
Right side:
- androst-4-ene-3,11,17-trione [adrenosterone]: CHEBI:2495; formula C19H24O3, charge 0; SMILES C[C@]12CCC(=O)C=C1CC[C@@H]1[C@@H]2C(=O)C[C@]2(C)C(=O)CC[C@@H]12
- NADPH [NADPH(4−)]: CHEBI:57783; formula C21H26N7O17P3, charge -4; SMILES NC(=O)C1=CN([C@@H]2O[C@H](COP(=O)([O-])OP(=O)([O-])OC[C@H]3O[C@@H](n4cnc5c(N)ncnc54)[C@H](OP(=O)([O-])[O-])[C@@H]3O)[C@@H](O)[C@H]2O)C=CC1
- H(+) [hydron]: CHEBI:15378; formula H, charge 1; SMILES [H+]
Reaction SMILES (left to right): [H][C@@]12CCC3=CC(=O)CC[C@]3(C)[C@@]1([H])[C@@H](O)C[C@]1(C)C(=O)CC[C@@]21[H].NC(=O)C1=CC=C[N+]([C@@H]2O[C@H](COP(=O)([O-])OP(=O)([O-])OC[C@H]3O[C@@H](N4C=NC5=C4N=CN=C5N)[C@H](OP(=O)([O-])[O-])[C@@H]3O)[C@@H](O)[C@H]2O)=C1>>[H][C@@]12CCC3=CC(=O)CC[C@]3(C)[C@@]1([H])C(=O)C[C@]1(C)C(=O)CC[C@@]21[H].NC(=O)C1=CN([C@@H]2O[C@H](COP(=O)([O-])OP(=O)([O-])OC[C@H]3O[C@@H](N4C=NC5=C4N=CN=C5N)[C@H](OP(=O)([O-])[O-])[C@@H]3O)[C@@H](O)[C@H]2O)C=CC1.[H+]
Status: approved, chemically balanced.
Cross-references: KEGG R04758; MetaCyc RXN-21983
Specific form of: an 11beta-hydroxysteroid + NADP(+) = an 11-oxosteroid + NADPH + H(+) (RHEA:11388)

Enzymes curated in Swiss-Prot (9 proteins, 9 organisms):
- Homo sapiens (Human): HSD11B1, 11-beta-hydroxysteroid dehydrogenase 1 (P28845; physiological direction left-to-right and right-to-left; experimental; PMID:23685396)
- Bos taurus (Bovine): 11-beta-hydroxysteroid dehydrogenase 1 (Q8HZJ8; physiological direction left-to-right and right-to-left; by similarity)
- Cavia porcellus (Guinea pig): HSD11B1, 11-beta-hydroxysteroid dehydrogenase 1 (Q6QLL4; physiological direction left-to-right and right-to-left; by similarity)
- Mesocricetus auratus (Golden hamster): HSD11B1, 11-beta-hydroxysteroid dehydrogenase 1 (Q6R0J2; physiological direction left-to-right and right-to-left; by similarity)
- Mus musculus (Mouse): Hsd11b1, 11-beta-hydroxysteroid dehydrogenase 1 (P50172; physiological direction left-to-right and right-to-left; by similarity)
- Oryctolagus cuniculus (Rabbit): HSD11B1, 11-beta-hydroxysteroid dehydrogenase 1 (Q7M3I4; physiological direction left-to-right and right-to-left; by similarity)
- Ovis aries (Sheep): HSD11B1, 11-beta-hydroxysteroid dehydrogenase 1 (P51975; physiological direction left-to-right and right-to-left; by similarity)
- Rattus norvegicus (Rat): Hsd11b1, 11-beta-hydroxysteroid dehydrogenase 1 (P16232; physiological direction left-to-right and right-to-left; by similarity)
- Saimiri sciureus (Common squirrel monkey): HSD11B1, 11-beta-hydroxysteroid dehydrogenase 1 (Q29608; physiological direction left-to-right and right-to-left; by similarity)

Literature: PMID:23685396
